MNXR169413: reaction in the MetaNetX namespace

Reaction: reduced [NADPH--hemoprotein reductase] (MNXM1090405) + (5Z,8Z,11Z,14Z)-eicosatetraenoate (MNXM1107770) + O2 (MNXM735438) = oxidized [NADPH--hemoprotein reductase] (MNXM1090406) + (11R,12S)-epoxy-(5Z,8Z,14Z)-eicosatrienoate (MNXM163013) + H2O (WATER)
Not balanced or not checked.
Compounds:
- reduced [NADPH--hemoprotein reductase] (MNXM1090405; rheaG:11964)
- (5Z,8Z,11Z,14Z)-eicosatetraenoate (MNXM1107770; chebi:32395), C20H31O2, charge -1, SMILES CCCCC/C=C\C/C=C\C/C=C\C/C=C\CCCC(=O)[O-]
- O2 (MNXM735438; chebi:15379), O2, charge 0, SMILES O=O
- oxidized [NADPH--hemoprotein reductase] (MNXM1090406; rheaG:11965)
- (11R,12S)-epoxy-(5Z,8Z,14Z)-eicosatrienoate (MNXM163013; chebi:131970), C20H31O3, charge -1, SMILES CCCCC/C=C\C[C@@H]1O[C@@H]1C/C=C\C/C=C\CCCC(=O)[O-]
- H2O (WATER; mnx:WATER), H2O, charge 0, SMILES [H]O[H]

The same reaction in each source database:
- Rhea 49880: (5Z,8Z,11Z,14Z)-eicosatetraenoate + reduced [NADPH--hemoprotein reductase] + O2 = (11R,12S)-epoxy-(5Z,8Z,14Z)-eicosatrienoate + oxidized [NADPH--hemoprotein reductase] + H2O + H(+)
